Protein–protein interaction (PPI) performed by Ingenuity pathway analysis (IPA)
Proteomic Analysis of Biomarkers Predicting Treatment Response in Patients with Head and Neck Cancers. Emeshaw Damtew Zebene, et al. Int J Mol Sci. 2024 Dec;25(23). PMC11641594, F9

Protein–protein interaction (PPI) performed by Ingenuity pathway analysis (IPA). Four core hubs were included in the PPI network; the lead protein of each hub is shown by an orange color. The DEPs were highlighted as grey nodes

Automatic matches of the figure's words to Homo sapiens gene names (unchecked): EGFR, SERPING1, F11, ITIH4, DANCR, SLAMF8, LGALS7, APOA4, F12, SERPINC1, ITIH2, C1R, WNT2, ADIPOQ, PDZRN3, ENDOD1, MESD, TMEM97, PEAK1, AMER2, TLN1, CADPS, GJB1, TNS1, LRRTM2, SLC2A5, COBL, CCDC8, EPCART, PXN, TMEM109, GZMA, CAMSAP3, RPS2, OLFM1, MYL2, FAH, TRIAP1, OPTN, DACT3, GALNT2, RPL27, C11orf58, APC2, KDELR2, ARMCX1, TRIM29, ALMS1, GAS2L3, ERG, STAT1, ZEB1, PHACTR2, FOXA2, RELA, STAT3, TLE2, SMAD3, NANOG, TP53, TCIM, HIF1A, PDCD5, ANKZF1, MEF2C, FOXH1, TAF1, MAD1L1, CCND1, CCNL2, ADAR, HEY2, SAMD11, TAF8, YPEL3
